RHEA:58580: dihydroprecondylocarpine acetate = catharanthine + acetate + H(+)

Left side:
- dihydroprecondylocarpine acetate: CHEBI:142770; formula C23H29N2O4, charge 1; SMILES CCC1C=[N+]2CCc3c([nH]c4ccccc34)[C@@](COC(C)=O)(C(=O)OC)[C@H]1CC2
Right side:
- catharanthine [catharanthine(1+)]: CHEBI:142675; formula C21H25N2O2, charge 1; SMILES CCC1=C[C@@H]2C[NH+]3CCc4c([nH]c5ccccc45)[C@@](C(=O)OC)(C2)[C@@H]13
- acetate: CHEBI:30089; formula C2H3O2, charge -1; SMILES CC(=O)[O-]
- H(+) [hydron]: CHEBI:15378; formula H, charge 1; SMILES [H+]
Reaction SMILES (left to right): [H][C@]12CC[N+](=CC1CC)CC/C1=C(\NC3=C1C=CC=C3)[C@@]2(COC(C)=O)C(=O)OC>>[H][C@]12C=C(CC)[C@@]3([H])[NH+](CCC4=C(NC5=C4C=CC=C5)[C@@]3(C(=O)OC)C1)C2.CC(=O)[O-].[H+]
Status: approved, chemically balanced.

Literature: PMID:29724909, PMID:29511102
